Compound: 13-OxoODE
KEGG compound C14765
Also called: 13-KODE; (9Z,11E)-13-Oxooctadeca-9,11-dienoic acid

Properties
* Formula: C18H30O3
* Exact mass: 294.2195
* Mol weight: 294.43

Reactions
* 13(S)-HODE + NAD+ <=> 13-OxoODE + NADH + H+ (R07058, EC 1.1.1.-)

Pathways
* Linoleic acid metabolism (map00591)

Classification
* Lipids > FA  Fatty acyls > FA02 Octadecanoids > FA0200 Other Octadecanoids

Cross-references
* PubChem: 17395763
* ChEBI: 68947
* LIPIDMAPS: LMFA02000016
* NIKKAJI: J462.852G
